SLX4 (Homo sapiens): relations recorded in Comparative Toxicogenomics Database
Pathway Commons computed the links between genes from records about chemicals. Many just mean that two genes share a chemical or a treatment in the cited papers.

SLX4 has its expression controlled by INS [PMID 28628672].
SLX4 is affected by 2-methylcholine [PMID 21179406]; 3-isobutyl-1-methyl-7H-xanthine [PMID 28628672]; 4,4'-sulfonyldiphenol [PMID 28628672, 31601247]; FR900359 [PMID 37730182]; N(alpha)-methyl-L-tryptophan [PMID 31054353]; Zinc deficiency [PMID 22171008]; aflatoxin B1 [PMID 30157460]; atrazine [PMID 22378314]; benzo[a]pyrene [PMID 26238291]; bisphenol F [PMID 28628672]; caffeine [PMID 35688186]; carbamazepine [PMID 25979313]; cisplatin [PMID 27594783]; dexamethasone [PMID 28628672]; dicrotophos [PMID 28302478]; doxorubicin [PMID 29803840]; formaldehyde [PMID 27905399]; indometacin [PMID 28628672]; sodium arsenite [PMID 34032870]; temozolomide [PMID 31758290]; thapsigargin [PMID 22378314]; tunicamycin [PMID 22378314]; urethane [PMID 28818685]; valproic acid [PMID 29154799].